TDRD6: pathway-derived functional interactions
Reactome functional interaction network. Organism: Homo sapiens.

- TDRD6 is acted on by [catalysis] HENMT1.
- TDRD6 is functionally linked, without direction, to [same complex] PIWIL1, TDRKH.